Norlichexanthone
KEGG compound C10087
Also called: 1,3,6-Trihydroxy-8-methyl-9H-xanthen-9-one

[Properties]
  Formula: C14H10O5
  Exact mass: 258.0528
  Mol weight: 258.2262

[Classification]
  Lipids > PK  Polyketides > PK13 Aromatic polyketides > PK1306 Dibenzofurans, griseofulvins, dibenzopyrans and xanthones
  Phytochemical compounds > Polyketides > Pyrones > Xanthenes

[Cross-references]
  CAS: 20716-98-7
  PubChem: 12273
  ChEBI: 7632
  KNApSAcK: C00002969 C00023983
  3DMET: B03528
  NIKKAJI: J16.802E
